Pathway figure: The underlying mechanisms of the effects of prebiotics and butyrate on inflammation are not yet well known but some proposed mechanisms are explained in
Paper: The effects of sodium butyrate and inulin supplementation on angiotensin signaling pathway via promotion of Akkermansia muciniphila abundance in type 2 diabetes; A randomized, double-blind, placebo-controlled trial . Neda Roshanravan, et al. J Cardiovasc Thorac Res. 2017;9(4):183-190. PMC5787329, F4
Automatic matches of the figure's words to Homo sapiens gene names (unchecked): TNF, CRP, NFKB1

Caption: The underlying mechanisms of the effects of prebiotics and butyrate on inflammation are not yet well known but some proposed mechanisms are explained in .
